Regulated operon: yabG
Organism: Bacillus subtilis 168
Source: DBTBS 4.1

Genes
Genes Synonyms Direction Genome position Function COG ID
yabG
+ 51680..52552

yabG-BAC  

Operon evidence: Northern blotting (1.0 kb transcript)
Reference: Takamatsu H, et al. (2000), BSORF

Promoters

Binding factor Regulation Location Absolute position Binding seq.(cis-element) Experimental evidence
SigK Promoter -42:+4 51529..51574 TGTTTTGCGCACCACATGGACTGCCGCTACATAGGCTAGAGAAGGA Takamatsu H, et al. (2000): PE

Terminator

Terminator sequence Absolute position Position from stop codon Free energy [kcal/mol] Downstream of
GAAAACCTGCATAGGAGAGCTATGCGGGTTTTTTATTTTACAT
     >>>>>>>>>     <<<<<<<<<
52563..52585
11..33
-15.1
yabG
